Kinase: Itk (IL2 inducible T cell kinase)
Organism: Mus musculus
Source: PhosphoSitePlus kinase-substrate dataset
Notation: residue and position, then seven residues on each side, with modifiable residues in lower case

Substrates (3):
- Itk (IL2 inducible T cell kinase): Y186 ETLVIALyDYQTNDP in SH3_1 (in vivo)
- Plcg1 (phospholipase C, gamma 1): Y783 EGRNPGFyVEANPMP (in vivo, human kinase)
- Tbx21 (T-box 21): Y525 KETEGQFyNYFPN__ (in vivo)
